sodium chromate(VI)
organism not stated, Comparative Toxicogenomics Database, MeSH C028982

Interactions in context:
- CAT protein promotes the reaction [Oxygen inhibits the reaction [[Fe(III)-EDTA co-treated with NADP co-treated with POR protein] results in increased reduction of sodium chromate(VI)]] (PMID 7741258)
- [Fe(III)-EDTA co-treated with NADP co-treated with POR protein] results in increased reduction of sodium chromate(VI) (PMID 7741258)
- HEPES promotes the reaction [[Fe(III)-EDTA co-treated with NADP co-treated with POR protein] results in increased reduction of sodium chromate(VI)] (PMID 7741258)
- Mannitol inhibits the reaction [Oxygen inhibits the reaction [[Fe(III)-EDTA co-treated with NADP co-treated with POR protein] results in increased reduction of sodium chromate(VI)]] (PMID 7741258)
- Oxygen inhibits the reaction [[Fe(III)-EDTA co-treated with NADP co-treated with POR protein] results in increased reduction of sodium chromate(VI)] (PMID 7741258)
